Caption: Mechanism of action of compound 5d in herpes simplex virus (HSV)‐infected Vero and HeLa cells. (a) In Vero cells, compound 5d may block the initial binding of HSV gB protein to cellular heparan sulfate glycosaminoglycan (HSPG; 1) and interfere with the fusion process at plasma membrane (2), so as to inhibit the adsorption and entry process of HSV. compound 5d also inhibits the activation of the PI3K/Akt pathway in early stage of HSV life cycle to reduce virus replication. (b) In HeLa cells, compound 5d may block the initial attachment of HSV particle to cellular HSPG (1) before gD protein binding to its receptor. After virus endocytosis (2), and endosomal acidification (3), compound 5d may block gB‐mediated fusion at endosomal membrane (4), so as to inhibit the capsid egress from endolysosome compartments. Compound 5d may also block the activation of the PI3K/Akt pathway to inhibit subsequent virus replication
Paper: Guanidine modifications enhance the anti‐herpes simplex virus activity of (E,E)‐4,6‐bis(styryl)‐pyrimidine derivatives in vitro and in vivo. Wei Wang, et al. Br J Pharmacol. 2020 Apr;177(7):1568-1588. PMC7060365, F9
Pathway figure: Action of compound 5d in herpes simplex virus (HSV)‐infected Vero and HeLa cells
